3-[(4-methylpiperazin-1-yl)iminomethyl]rifamycin (cpd35147) in ModelSEED biochemistry

formula C43H58N4O12, charge 0, mass 822.951; SMILES CO[C@H]1/C=C/O[C@@]2(C)Oc3c(C)c(O)c4c(O)c(c(/C=N/N5CCN(C)CC5)c(O)c4c3C2=O)NC(=O)/C(C)=C\C=C\[C@H](C)[C@H](O)[C@@H](C)[C@@H](O)[C@@H](C)[C@H](OC(C)=O)[C@@H]1C; InChIKey JQXXHWHPUNPDRT-WLSIYKJHSA-N

Synonyms: rifampicin; rifampin

MetaCyc CPD-18727

Consumed in:
- O2 + H+ + NADH-P-OR-NOP + 3-[(4-methylpiperazin-1-yl)iminomethyl]rifamycin <=> H2O + NAD-P-OR-NOP + 2'-N-hydroxyrifampicin (rxn41214, EC 1.14.13.211)
- H2O + ATP + 3-[(4-methylpiperazin-1-yl)iminomethyl]rifamycin => Phosphate + AMP + 2 H+ + 21-phosphorifampicin (rxn43156, EC 2.7.9.6)